Tle3: innate immunity interactions
Curated in InnateDB. Organism: Mus musculus.

- Tle3 interacts with Tal1 (physical association; Tle3 dna). chromatin immunoprecipitation assay, hematopoietic progenitor cell, hematopoietic cell line, PMID 19346495